Kyanoviridae SbcC-like subunit of palindrome specific endonuclease
KEGG ortholog K27519

[Functional classification]
- KEGG Orthology (KO) > Not Included in Pathway or Brite > Unclassified: genetic information processing > Viral proteins
